Pathway: protoheme biosynthesis
Organism: Listeria monocytogenes serovar 1/2a (strain ATCC BAA-679 / EGD-e)

Class: Porphyrin-containing compound metabolism

Member: Coproheme decarboxylase, gene chdC (lmo2113), UniProt Q8Y5F1, EC 1.3.98.5
  Fe-coproporphyrin III + 2 H2O2 + 2 H(+) => heme b + 2 CO2 + 4 H2O [RHEA:56516] PMID:27758026, PMID:29536725, PMID:31423350
  Fe-coproporphyrin III + H2O2 + H(+) => harderoheme III + CO2 + 2 H2O [RHEA:57940] PMID:31423350, PMID:27758026
  harderoheme III + H2O2 + H(+) => heme b + CO2 + 2 H2O [RHEA:57944] PMID:31423350, PMID:27758026
  Cofactors: Fe-coproporphyrin III
  Function: Involved in coproporphyrin-dependent heme b biosynthesis (PubMed:27758026, PubMed:31423350). Catalyzes the decarboxylation of Fe-coproporphyrin III (coproheme) to heme b (protoheme IX), the last step of the pathway (PubMed:27758026, PubMed:29536725, PubMed:31423350). The reaction occurs in a stepwise manner with a three-propionate intermediate (PubMed:27758026, PubMed:31423350).
  Evidence for the pathway: curator inference (PMID:27758026)
Member: Coproporphyrin III ferrochelatase, gene cpfC (lmo2211), UniProt Q8Y565, EC 4.99.1.9
  coproporphyrin III + Fe(2+) => Fe-coproporphyrin III + 2 H(+) [RHEA:49572] PMID:31794133
  Location: Cytoplasm
  Function: Involved in coproporphyrin-dependent heme b biosynthesis (PubMed:31794133). Catalyzes the insertion of ferrous iron into coproporphyrin III to form Fe-coproporphyrin III (PubMed:31794133).
  Evidence for the pathway: experimental (PMID:31794133)
